uracil phosphoribosyltransferase (EC 2.4.2.9): catalytic mechanism

Catalyses the conversion of uracil and 5-phospho-alpha-D-ribose 1-diphosphate (PRPP) to UMP and diphosphate.
Reference protein: Uracil phosphoribosyltransferase, uprt (Q26998) of Toxoplasma gondii
Reaction: diphosphate(3-) (CHEBI:33019) + uridine 5'-monophosphate(2-) (CHEBI:57865) => uracil (CHEBI:17568) + 5-O-phosphonato-alpha-D-ribofuranosyl diphosphate(5-) (CHEBI:58017)

Catalytic residues:
- Asp238 (Asp238 in PDB 1bd3 chain A, CATH 3.40.50.2020): modifies pKa
- Arg137 (Arg137 in PDB 1bd3 chain A, CATH 3.40.50.2020): electrostatic stabiliser
- Thr141 (Thr141 in PDB 1bd3 chain A, CATH 3.40.50.2020): electrostatic stabiliser
- Asp235 (Asp235 in PDB 1bd3 chain A, CATH 3.40.50.2020): electrostatic stabiliser

Mechanism proposal 1 (rating 3 of 3): A phosphoribosyl group is transferred from alpha‐d‐5‐phosphoribosyl‐1‐pyrophosphate (PRPP) to the N1 nitrogen of uracil, resulting in the formation of uridine‐5‐monophosphate (UMP) and pyrophosphate (PPi). The inferred transition state is an oxocarbonium species.
Step 1. 
References: Crystal structures of Toxoplasma gondii uracil phosphoribosyltransferase reveal the atomic basis of pyrimidine discrimination and prodrug binding (PMID:9628859); The structural mechanism of GTP stabilized oligomerization and catalytic activation of the Toxoplasma gondii uracil phosphoribosyltransferase (PMID:11773618)
